# Atrial natriuretic peptide receptor B (gene NPR2, UniProt P46197, BMDBP00436)

Organism: Bos taurus
Type: enzyme
EC: 4.6.1.2
General function: Signal transduction mechanisms
Specific function: Receptor for the C-type natriuretic peptide NPPC/CNP hormone. Has guanylate cyclase activity upon binding of its ligand. May play a role in the regulation of skeletal growth.

## Pathways
Circadian Rhythms (SMP0119382)

## Associated metabolites
Pyrophosphate; Cyclic GMP; Guanosine monophosphate